Regulon: Jann_3936 regulon
Organism: Jannaschia sp. CCS1
Source: RegPrecise 3
Regulator type: Transcription factor
Regulation mode: repressor
Size: 5 genes in 2 operons
Method: comparative genomics reconstruction; positions are relative to the first gene's start codon
Biological process: Sugar utilization
Regulator family: LacI
Regulator locus tag: Jann_3936
Regulog: Jann_3936 - Rhodobacterales

Regulated operons:
Operon RL4252-RL4251-RL4250-Jann_3932
  Sites: GATTTTAAACGTTTCAATAG at -192 (score 5.5); GATTTATAACGTTTTAATTC at -63 (score 6.4)
  RL4252 (Jann_3935): sugar ABC transporter, substrate-binding component
  RL4251 (Jann_3934): sugar ABC transporter, permease protein
  RL4250 (Jann_3933): putative ABC transporter, permease protein
  Jann_3932: sugar ABC transporter, ATP-binding protein
Operon Jann_3936
  Sites: GAATTAAAACGTTATAAATC at -194 (score 6.4); CTATTGAAACGTTTAAAATC at -65 (score 5.5)
  Jann_3936: Transcriptional regulator, LacI family
